3-acetyl-7-(4-hydroxyphenyl)-2H-chromen-2-one
Homo sapiens, Comparative Toxicogenomics Database, MeSH C562243

3-acetyl-7-(4-hydroxyphenyl)-2H-chromen-2-one results in decreased activity of protein:
- HSD17B1 (PMID 21138273)
